Template5MB8 Predicted Metabolism Pathway (PW176451)

Organism: Homo sapiens
Category: Metabolic

Description
Metabolites of Template4MB8 are predicted with biotransformer.

Proteins
Cytochrome P450 3A4 (CYP3A4, P08684); Cytochrome P450 1A2 (CYP1A2, P05177)

Compounds and other labels in the diagram
Liver; Pentazocine; Sildenafil

References
PMID 35536252